coenzyme M biosynthesis (BRENDA pathway; reactions matched in BKMS-react)

1. methyl-CoM + CoB = CoM-S-S-CoB + methane
   enzyme: coenzyme-B sulfoethylthiotransferase (EC 2.8.4.1)
   note: natural substrates
   ids: KEGG R04541; MetaCyc METHYL-COM-HTP-RXN; BRENDA BR36948
2. CoB + CoM + methanophenazine = CoM-S-S-CoB + dihydromethanophenazine
   enzyme: dihydromethanophenazine:CoB-CoM heterodisulfide reductase (EC 1.8.98.1)
   note: natural substrates
   ids: KEGG R04540; MetaCyc 1.8.98.1-RXN; BRENDA BR47628
3. 2 oxidized coenzyme F420 + 2 reduced ferredoxin [iron-sulfur] cluster + CoB + CoM + 2 H+ = 2 reduced coenzyme F420 + 2 oxidized ferredoxin [iron-sulfur] cluster + CoM-S-S-CoB
   enzyme: coenzyme F420:CoB-CoM heterodisulfide,ferredoxin reductase (EC 1.8.98.4)
   note: natural substrates, generic, protein
   ids: MetaCyc RXN-18528; BRENDA BR52240
4. 2 reduced ferredoxin [iron-sulfur] cluster + CoB + CoM + 2 H+ = 2 H2 + 2 oxidized ferredoxin [iron-sulfur] cluster + CoM-S-S-CoB
   enzyme: H2:CoB-CoM heterodisulfide,ferredoxin reductase (EC 1.8.98.5)
   note: natural substrates, generic, protein
   ids: MetaCyc RXN-18521; BRENDA BR52241
5. 2 CO2 + 2 reduced ferredoxin [iron-sulfur] cluster + CoB + CoM + 2 H+ = 2 formate + 2 oxidized ferredoxin [iron-sulfur] cluster + CoM-S-S-CoB
   enzyme: formate:CoB-CoM heterodisulfide,ferredoxin reductase (EC 1.8.98.6)
   note: natural substrates, generic, protein
   ids: MetaCyc RXN-18529; BRENDA BR52242
6. (2R)-2-phospho-3-sulfolactate + H2O = (2R)-3-sulfolactate + phosphate
   enzyme: 2-phosphosulfolactate phosphatase (EC 3.1.3.71) [Bacillus subtilis subsp. subtilis str. 168 comB]
   note: natural substrates
   ids: KEGG R05789; MetaCyc R229-RXN; BRENDA BR36951
7. (2R)-2-O-phospho-3-sulfolactate = phosphoenolpyruvate + sulfite
   enzyme: phosphosulfolactate synthase (EC 4.4.1.19) [Bacillus subtilis subsp. subtilis str. 168 yitD]
   note: natural substrates
   ids: KEGG R07476; MetaCyc 4.4.1.19-RXN; SABIO-RK 12645; BRENDA BR47587
8. O-phospho-L-serine + sulfite = L-cysteate + phosphate
   enzyme: cysteate synthase (EC 2.5.1.76)
   note: natural substrates
   ids: MetaCyc RXN-11108; SABIO-RK 13216; BRENDA BR49121
9. L-cysteate + 2-oxoglutarate = 3-sulfopyruvate + L-glutamate
   enzyme: aspartate transaminase (EC 2.6.1.1) [Homo sapiens GOT1L1, GOT1, GOT2; Mus musculus Got1l1, Got1, Got2; Saccharomyces cerevisiae S288C AAT2, AAT1; Escherichia coli K-12 aspC; Arabidopsis thaliana ASP1, ASP2, ASP3, ASP4, ASP5, PAT; Bacillus subtilis subsp. subtilis str. 168 aspB, yhdR]
   note: Evidence suggests that in mammals mitochondrial aspartate aminotransferase (EC 2.6.1.1) catalyzes this reaction in the degradation of |FRAME: PHE| |CITS: [4623131] [16640556] [17442055]|.  Some bacteria that degrade |FRAME: CPD-11799| possess a cysteate aminotransferase, which is presumed to be identical to EC 2.6.1.1 |CITS: [19581363]|.; natural substrates
   ids: KEGG R02433; MetaCyc RXN-11737; BRENDA BS423733
10. (2R)-3-sulfolactate + NADP+ = 3-sulfopyruvate + NADPH + H+
   enzyme:   (2R)-3-sulfolactate dehydrogenase (NADP+) (EC 1.1.1.338); L-2-hydroxycarboxylate dehydrogenase [NAD(P)+] (EC 1.1.1.375)
   note: natural substrates
   ids: KEGG R07137; MetaCyc RXN-11690,RXN-15670; BRENDA BR50231
11. (2R)-3-sulfolactate + NAD+ = 3-sulfopyruvate + NADH + H+
   enzyme: L-2-hydroxycarboxylate dehydrogenase (NAD+) (EC 1.1.1.337); malate dehydrogenase (EC 1.1.1.37) [Homo sapiens MDH1, MDH2, PHGDH; Mus musculus Mdh1, Mdh2; Saccharomyces cerevisiae S288C MDH2, MDH1, MDH3; Escherichia coli K-12 mdh; Arabidopsis thaliana MDH1, MDH2, MDH3, At1g53240, At3g15020, At3g47520, PMDH1, PMDH2; Bacillus subtilis subsp. subtilis str. 168 mdh]; L-2-hydroxycarboxylate dehydrogenase [NAD(P)+] (EC 1.1.1.375)
   note: natural substrates
   ids: KEGG R07136; MetaCyc R230-RXN,RXN-15670_WOP; BRENDA BS419706
12. 3-sulfopyruvate = 2-sulfoacetaldehyde + CO2
   enzyme: sulfopyruvate decarboxylase (EC 4.1.1.79); phosphonopyruvate decarboxylase (EC 4.1.1.82)
   note: Requires thiamine diphosphate; natural substrates
   ids: KEGG R05774; MetaCyc R231-RXN; SABIO-RK 5366; BRENDA BR47974
Gene names in square brackets are Swiss-Prot proteins with that EC number.